Polyketide sugar unit biosynthesis (pathway)

ModelSEED model template for archaea, version 6. Each reaction is followed by the functional roles that bring it into a model.

NADP + dTDP-6-deoxy-L-talose <=> NADPH + H+ + dTDP-4-oxo-L-rhamnose (rxn02002; conditional)
2 S-Adenosyl-L-methionine + dTDP-3-amino-3,4,6-trideoxy-alpha-D-glucose <=> 2 S-Adenosyl-homocysteine + 2 H+ + dTDP-alpha-D-desosamine (rxn03814; conditional)
NADP + dTDP-D-fucose <=> NADPH + H+ + dTDP-4-oxo-6-deoxy-D-glucose (rxn03957; conditional)
dTDP-4-oxo-6-deoxy-D-glucose <=> dTDP-3-oxo-6-deoxy-alpha-D-glucose (rxn03806; conditional)
dTDP-4-amino-4,6-dideoxy-D-glucose <=> NH3 + dTDP-3-oxo-4,6-dideoxy-D-glucose (rxn14293; conditional)
L-Glutamate + dTDP-3-oxo-4,6-dideoxy-D-glucose <=> 2-Oxoglutarate + dTDP-3-amino-3,4,6-trideoxy-D-glucose (rxn04288; conditional)
2-Oxoglutarate + dTDP-4-amino-4,6-dideoxy-D-glucose <=> L-Glutamate + dTDP-4-oxo-6-deoxy-D-glucose (rxn01999; conditional)
  requires: dTDP-4-amino-4,6-dideoxy-D-glucose transaminase (EC 2.6.1.33)
L-Glutamate + dTDP-3-oxo-6-deoxy-D-glucose <=> 2-Oxoglutarate + dTDP-3-amino-3,6-dideoxy-D-glucose (rxn04285; conditional)
2 S-Adenosyl-L-methionine + dTDP-3-amino-3,6-dideoxy-D-glucose <=> 2 S-Adenosyl-homocysteine + 2 H+ + dTDP-D-mycaminose (rxn04301; conditional)
dTDP-4-oxo-6-deoxy-D-glucose <=> H2O + H+ + dTDP 1-ester with (6R)-5,6-dihydro-4-hydroxy-6-methyl-5-oxo-2H-pyran (rxn04290; gapfilling)
NADPH + 2 H+ + dTDP 1-ester with (6R)-5,6-dihydro-4-hydroxy-6-methyl-5-oxo-2H-pyran <=> NADP + dTDP-4-oxo-2,6-dideoxy-D-allose (rxn04291; gapfilling)
dTDP-4-oxo-2,6-dideoxy-D-allose <=> dTDP-4-oxo-2,6-dideoxy-L-mannose (rxn04295; gapfilling)
NADPH + H+ + dTDP-4-oxo-2,6-dideoxy-L-mannose <=> NADP + dTDP-L-olivose (rxn04296; gapfilling)
S-Adenosyl-L-methionine + dTDP-L-olivose <=> S-Adenosyl-homocysteine + H+ + dTDP-L-oleandrose (rxn04294; gapfilling)
NADPH + 2 H+ + dTDP 1-ester with (6R)-5,6-dihydro-4-hydroxy-6-methyl-5-oxo-2H-pyran <=> NADP + dTDP-4-oxo-2,6-dideoxy-D-glucose (rxn04292; gapfilling)
S-Adenosyl-L-methionine + dTDP-4-oxo-2,6-dideoxy-L-mannose <=> S-Adenosyl-homocysteine + H+ + dTDP-3-methyl-4-oxo-2,6-dideoxy-L-glucose (rxn04297; conditional)
NADPH + H+ + dTDP-3-methyl-4-oxo-2,6-dideoxy-L-glucose <=> NADP + dTDP-L-mycarose (rxn04298; gapfilling)
dTDP-4-oxo-6-deoxy-D-glucose <=> dTDP-4-oxo-6-deoxy-D-allose (rxn04299; conditional)
dTDP 1-ester with (6R)-5,6-dihydro-4-hydroxy-6-methyl-5-oxo-2H-pyran <=> dTDP 1-ester with (6S)-5,6-dihydro-4-hydroxy-6-methyl-5-oxo-2H-pyran (rxn04302; gapfilling)
dTDP-4-oxo-2,6-dideoxy-L-mannose <=> dTDP 1-ester with 2,6-dideoxy-L-erythro-hexopyranos-3-ulose (rxn14295; conditional)
NADPH + H+ + dTDP-3-methyl-4-oxo-2,6-dideoxy-L-glucose <=> NADP + dTDP-beta-L-mycarose (rxn14389; gapfilling)